Candidate Drosophila melanogaster genes, from OCR of the figure and alias matching: Cdc42, Mtl, Rac1, ics
Candidate Homo sapiens genes, from OCR of the figure and alias matching: CTNNB1, CDC42, RHOA, RAC1

Caption: A schematic showing that dWnt4 uses both β-catenin independent and β-catenin dependent pathways to regulate GSC differentiation. In the larval gonad, dWnt4 uses RhoA, Rac1, Mtl and cdc42 to regulate intermingling, division and number of the ICs while in the adult, dWnt4 uses the β-catenin dependent pathway to regulate the cytoplasmic protrusions.
Paper: A switch in the mode of Wnt signaling orchestrates the formation of germline stem cell differentiation niche in Drosophila. Maitreyi Upadhyay, et al. PLoS Genet. 2018 Jan;14(1):e1007154. PMC5811049, F7
Pathway figure: dWnt4 switches Beta-catenin dependence during oogenesis
